GTSF1: pathway-derived functional interactions
Reactome functional interaction network. Organism: Homo sapiens.

- GTSF1 is acted on by [expression control] CEBPB, FOXA1, FOXA2, HNF4A, HNF4G, RXRA.